ATP7A (Homo sapiens): relations recorded in PhosphoSitePlus

ATP7A has its phosphorylation controlled by AKT2 [PMID 19576997, 20393185, 21712546, 23186163, 23312004, 23749302 and 5 more].